MNXR176351: RXN-12271.c

Reaction: a 6-phosphogluco-amylopectin + H2O = Amylopectin + phosphate
Not balanced or not checked.

The same reaction in each source database:
- ModelSEED rxn22733 (RXN-12271.c): H2O + 6-Phosphogluco-Amylopectins = Phosphate + Amylopectin
